Metabolic pathways from C
Depletion of microbiome-derived molecules in the host using Clostridium genetics. Chun-Jun Guo, et al. Science. ;366(6471):eaav1282. PMC7141153, Fig. 1

Each pathway generates a microbiome-derived metabolite present at high abundance in the host’s circulation. The prefix “mgc” stands for “metabolic gene cluster.” Genes that comprise each pathway are shown above the corresponding arrows; the numbers indicate a locus tag suffix for C. sporogenes, where the prefix is “CLOSPO_.”

Text mining of the figure suggests these Homo sapiens genes: CHRDL1
